Bsn (MGI:MGI:1277955)
Organism: Mus musculus
Type: Gene Ontology causal activity model

Annotated activities:
- Bsn has protein binding; input Pclo [PMID 19812333]
- Bsn has protein binding; input Casd1 [PMID 19812333]
Other statements:
- Bsn (located in axon) [PMID 23791195]
- Bsn (located in extrinsic component of membrane) [PMID 9679147]
- Bsn (located in neuron projection terminus (part of retina outer plexiform layer; part of eye photoreceptor cell)) [PMID 12115694]
- Bsn (located in not membrane) [PMID 9679147]
- Bsn (located in postsynaptic density) [PMID 17114649]
- Bsn (located in presynapse) [PMID 24554721]
- Bsn (located in presynapse) [PMID 31787876]
- Bsn (located in presynaptic active zone (part of cerebral cortex; part of CNS neuron (sensu Vertebrata))) [PMID 21356198]
- Bsn (located in presynaptic active zone (part of hippocampal neuron)) [PMID 15978582]
- Bsn (located in presynaptic active zone (part of hippocampus; part of neuron)) [PMID 15935055]
- Bsn (located in presynaptic active zone (part of neuron; part of hippocampus)) [PMID 25709106]
- Bsn (located in presynaptic active zone) [PMID 23791195]
- Bsn (located in synapse (part of eye photoreceptor cell; part of retina outer plexiform layer)) [PMID 12115694]
- Bsn (located in synapse (part of retina inner plexiform layer)) [PMID 10900017]
- Bsn (located in synapse) [PMID 9679147]